MNXR110657: R06932

Reaction: 2-Hydroxy-7-hydroxymethylchromene-2-carboxylate (MNXM35136) = 1,2-Dihydroxy-7-hydroxymethylnaphthalene (MNXM6577) + O2 (MNXM735438)
Mass and charge balanced.
EC numbers: 1.13.-.-

The same reaction in each source database:
- KEGG R06932: 1,2-Dihydroxy-7-hydroxymethylnaphthalene + Oxygen <=> 2-Hydroxy-7-hydroxymethylchromene-2-carboxylate
- ModelSEED rxn04741 (R06932): O2 + 1,2-Dihydroxy-7-hydroxymethylnaphthalene = H+ + 2-Hydroxy-7-hydroxymethylchromene-2-carboxylate
